# KLF17
Organism: Homo sapiens
Identifier: Q5JT82
Protein name: Krueppel-like factor 17

Regulation collected from pathway and interaction resources:
- AR (Androgen receptor) regulates transcription of KLF17 [HTRIdb; PMID 20610535]
- TWIST1 (Twist-related protein 1) induces transcription of KLF17 [TRRUST, DoRothEA confidence D; PMID 24220291]
- hsa-miR-9 targets the mRNA of KLF17 [miRTarBase; PMID 23684102]
- Binding partners, no direction known: CIB3 [HuRI, IntAct; PMID 25416956, 32296183]

Intercellular roles and location: intracellular